Organism: Homo sapiens

Ligands in cell-cell communication lists:
1. CNTF (Ciliary neurotrophic factor): listed by Baccin 2019 (via LIANA), CellCall (via LIANA), CellTalkDB, ConnectomeDB2025, EMBRACE (via LIANA), Guide to Pharmacology (via LIANA), HPMR (via LIANA), LRdb, NicheNet v1, NicheNet v2, OmniPath ligrecextra, Pavlicev 2017, Qiao 2014, Ramilowski 2015, connectomeDB2020, iTALK; secreted ligand; literature supported; stimulation; PMID 8627290, 7810882, 10812968, 16051226, 10966616, 18775332, 8081242, 7539796, 20584990, 36930708, 23331499
2. CLCF1 (Cardiotrophin-like cytokine factor 1): listed by CellTalkDB, ConnectomeDB2025, EMBRACE (via LIANA), Guide to Pharmacology (via LIANA), HPMR (via LIANA), LRdb, NicheNet v1, NicheNet v2, OmniPath ligrecextra, Qiao 2014, Ramilowski 2015, connectomeDB2020, iTALK; secreted ligand; literature supported; stimulation; PMID 10966616, 11294841, 11285233, 36930708
3. CRLF1 (Cytokine receptor-like factor 1): listed by ConnectomeDB2025, Guide to Pharmacology (via LIANA), NicheNet v1, NicheNet v2, OmniPath ligrecextra, connectomeDB2020; secreted ligand; predicted; stimulation; PMID 23355913, 10966616, 26858303
4. KRTAP4-12 (Keratin-associated protein 4-12): listed by Cellinker (via LIANA), LRdb, OmniPath ligrecextra, Ramilowski 2015, iTALK; literature supported; PMID 16189514, 16713569
5. SORL1 (Sortilin-related receptor): listed by Cellinker (via LIANA), NicheNet v2
6. APP (Amyloid-beta precursor protein): listed by NicheNet v1; predicted
7. CLC (Galectin-10): listed by ConnectomeDB2025; PMID 10966616
8. CLCF1+CRLF1: listed by Baccin 2019 (via LIANA)
9. IL6 (Interleukin-6): listed by NicheNet v1; predicted
10. LIF (Leukemia inhibitory factor): listed by NicheNet v1; predicted
11. LILRB4 (Leukocyte immunoglobulin-like receptor subfamily B member 4): listed by NicheNet v2
12. NCR3 (Natural cytotoxicity triggering receptor 3): listed by Cellinker (via LIANA)

Receptor: CNTFR
Protein name: Ciliary neurotrophic factor receptor subunit alpha